Target: ABCF3
Organism: Homo sapiens
Identifier: Q9NUQ8
Protein name: ATP-binding cassette sub-family F member 3

Regulation collected from pathway and interaction resources:
Binding partners, no direction known: ACIN1 [HPRD, SPIKE; PMID 16169070]; DLEU1 [HPRD, SPIKE; PMID 16169070]; DNALI1 [HPRD, SPIKE; PMID 16169070]; HIRIP3 [HPRD, SPIKE; PMID 16169070]; LAMTOR1 [HPRD, SPIKE; PMID 16169070]; MOCS2 [HPRD, SPIKE; PMID 16169070]; MOCS2 [HPRD, SPIKE; PMID 16169070]; NOA1 [HPRD, SPIKE; PMID 16169070]; SLC35E1 [HPRD, SPIKE; PMID 16169070]; SPP1 [HPRD, SPIKE; PMID 16169070, 16713569]; TBPL1 [HPRD, SPIKE; PMID 16169070]; TOE1 [HPRD, SPIKE; PMID 16169070]; TRIM27 [HINT, IntAct; PMID 26871637, 21516116, 25416956]

Intercellular roles and location: intracellular